MNXR184626: reaction in the MetaNetX namespace

Reaction: 9beta-pimara-7,15-diene + 3 Reduced flavin + 3 O2 = 9beta-pimara-7,15-dien-19-oate + 3 Flavin + 4 H2O
Not balanced or not checked.

The same reaction in each source database:
- ModelSEED rxn42466: 3 O2 + 9beta-Pimara-7,15-diene + 3 Reduced flavin = 4 H2O + 4 H+ + 3 Flavin + 9beta-Pimara-7,15-dien-19-oate
